Text mining of the figure suggests these Homo sapiens genes: PIEZO1, RHO, ATR, TRPV4

Caption: Signaling pathways associated with the biomechanical traits of cardiac fibrosis. With the changes of ECM mechanical properties during the process of cardiac fibrosis, myofibroblasts are activated . In classical signaling pathway, the TGF-β receptor’s activation induces phosphorylation of the C-terminus of SMAD. The phosphorylated SMADs then form a complex with the co-mediator SMAD, SMAD4, the complex is translocated into the nucleus, where it binds to the gene promoter. Upon myofibroblasts are activated, TGF-β is released from binding proteins in the ECM, leading to sustained activation and contraction of myofibroblasts, finally causing a vicious cycle of fibrotic progression. In addition, integrins which sense changes in external forces can also contribute to the remodeling of the cytoskeleton. Studies have shown that the activation of cell membrane surface mechanosensitive receptors (such as Piezo1, AT1R and TRPV4) are also key pathways in the vicious cycle of fibrosis. Correlational studies have shown that Piezo1 can be activated by shear stress, stretching and matrix microarchitecture. Ang, Angiopoietin; TGF-β, transforming growth factor-beta; PDGF, plateau-derived growth factor; α-SMA, Piezo1, piezo type mechanosensitive ion channel component 1; alpha-smooth muscle actin; TGFβR, transforming growth factor-beta receptor; TRPV4, transient receptor potential vanilloid type 4; YAP, YES-related proteins; TAZ, transcriptional coactivator with PDZ-binding motif; AT1R, angiotensin type 1 receptor; TEAD, TEA domain transcription factors; SMAD, drosophila mothers against decapentaplegic.
Paper: Dynamic and static biomechanical traits of cardiac fibrosis. Han Liu, et al. Front Bioeng Biotechnol. 2022;10:1042030. PMC9659743, F2
Pathway figure: Dynamic and static biomechanical traits of cardiac fibrosis
